# fatty acid desaturase 3 (Delta-13 desaturase)
KEGG ortholog K10225
Symbol: FADS3
EC: 1.14.19.-

[Functional classification]
  KEGG Orthology (KO) > Brite Hierarchies > Protein families: metabolism > Lipid biosynthesis proteins
  Lipid biosynthesis proteins > Desaturase > Omega

[Genes in model organisms]
  Homo sapiens (human): FADS3
  Mus musculus (house mouse): Fads3
  Rattus norvegicus (rat): Fads3

[References]
  Rioux V et al. Trans-vaccenate is Delta13-desaturated by FADS3 in rodents. J Lipid Res 54:3438-52 (2013) PMID:24070791
